Gene list: PYRUVATE_FERMENTATION_TO_ETHANOL_II
Species: Arabidopsis thaliana
Database: PlantGSEA
Description: pyruvate fermentation to ethanol II
Collection: other

Genes (12):
- AT5G24760 (GroES-like zinc-binding dehydrogenase family protein)
- AT1G64710 (GroES-like zinc-binding alcohol dehydrogenase family protein)
- AT5G42250 (Zinc-binding alcohol dehydrogenase family protein)
- AT4G22110 (GroES-like zinc-binding dehydrogenase family protein)
- AT1G32780 (GroES-like zinc-binding dehydrogenase family protein)
- AT4G33070 (Thiamine pyrophosphate dependent pyruvate decarboxylase family protein)
- AT5G01320 (Thiamine pyrophosphate dependent pyruvate decarboxylase family protein)
- PDC2 (pyruvate decarboxylase-2)
- ADH1 (alcohol dehydrogenase 1)
- AT1G22440 (Zinc-binding alcohol dehydrogenase family protein)
- PDC3 (pyruvate decarboxylase-3)
- AT1G22430 (GroES-like zinc-binding dehydrogenase family protein)
